Organism: Citrobacter koseri (strain ATCC BAA-895 / CDC 4225-83 / SGSC4696)

Sub-pathway: dUMP from dCTP (dUTP route)
Step 1 of 2: dCTP deaminase, gene dcd (CKO_00716), UniProt A8AEF5, EC 3.5.4.13
  dCTP + H2O + H(+) = dUTP + NH4(+) [RHEA:22680]
  Evidence for the pathway: by sequence model
Step 2 of 2: Deoxyuridine 5'-triphosphate nucleotidohydrolase, gene dut (CKO_05097), UniProt A8ARM7, EC 3.6.1.23
  dUTP + H2O = dUMP + diphosphate + H(+) [RHEA:10248]
  Cofactors: Mg(2+)
  Evidence for the pathway: by sequence model

Pathway: dUMP biosynthesis (pyrimidine metabolism) in Citrobacter koseri (strain ATCC BAA-895 / CDC 4225-83 / SGSC4696).
